iCstrKCNa01FB23 (BioModels MODEL2304270005): Sulfur metabolism
Organism: Corynebacterium striatum
6 reactions and 8 genes.

- ATP + H+ + Sulfate -> Adenosine 5'-phosphosulfate + Diphosphate in the cytosol. Sulfate adenylyltransferase (EC 2.7.7.4), encoded by WP_086891720 or (WP_086890628 and WP_086890629).
- Adenosine 5'-phosphosulfate + ATP -> ADP + H+ + 3'-Phosphoadenylyl sulfate in the cytosol. Adenylyl-sulfate kinase (EC 2.7.1.25), encoded by WP_086890628 and WP_086890629.
- 3'-Phosphoadenylyl sulfate + Reduced thioredoxin -> 2 H+ + Adenosine 3',5'-bisphosphate + Sulfite + Oxidized thioredoxin in the cytosol. Phosphoadenylyl-sulfate reductase (thioredoxin) (EC 1.8.4.8), encoded by WP_086890559 or WP_086890627.
- 4 H+ + 3 NADH + Sulfite -> 3 H2O + Hydrogen sulfide + 3 NAD+ in the cytosol. Sulfite reductase, no gene assigned.
- O-Acetyl-L-serine + Hydrogen sulfide -> Acetate + L-Cysteine in the cytosol. Cysteine synthase (EC 2.5.1.65), encoded by WP_086890780.
- Acetyl-CoA + L-Serine <-> O-Acetyl-L-serine + CoA in the cytosol. Serine O-acetyltransferase (EC 2.3.1.30), encoded by WP_086890779 or WP_086891425.

Genes: WP_086890628, WP_086890629, WP_086890780, WP_086890559, WP_086890627, WP_086891720, WP_086890779, WP_086891425